80S ribosome (80S ribosome [cytosol])
Signalling relations curated in SPIKE. Organism: Homo sapiens.
Generated from Reactome _80S_ribosome__cytosol_1

- Complex with members: 40S ribosomal complex, 60S ribosomal complex